MNXR169284: reaction in the MetaNetX namespace

Reaction: AH2 (MNXM1105763) + O2 (MNXM735438) + (5S)-hydroxy-(6E,8Z,11Z,14Z)-eicosatetraenoate (MNXM739655) = A (MNXM35) + (5S,15S)-dihydroxy-(6E,8Z,11Z,13E)-eicosatetraenoate (MNXM735120) + H2O (WATER)
Not balanced or not checked.

The same reaction in each source database:
- Rhea 48808: (5S)-hydroxy-(6E,8Z,11Z,14Z)-eicosatetraenoate + AH2 + O2 = (5S,15S)-dihydroxy-(6E,8Z,11Z,13E)-eicosatetraenoate + A + H2O
